Enzyme: 1,4-dihydroxy-2-naphthoyl-CoA hydrolase
EC 3.1.2.28
Class: Hydrolases > Acting on ester bonds > Thioester hydrolases
Systematic name: 1,4-dihydroxy-2-naphthoyl-CoA hydrolase
Also called: menI (gene name); ydiL (gene name)

Reaction:
* 1,4-dihydroxy-2-naphthoyl-CoA + H2O = 1,4-dihydroxy-2-naphthoate + CoA

Reactions in KEGG:
* 1,4-Dihydroxy-2-naphthoyl-CoA + H2O <=> 1,4-Dihydroxy-2-naphthoate + CoA (R07262)

Substrates:
* 1,4-dihydroxy-2-naphthoyl-CoA; H2O

Products:
* 1,4-dihydroxy-2-naphthoate; CoA

Pathways:
* Ubiquinone and other terpenoid-quinone biosynthesis (map00130)
* Metabolic pathways (map01100)
* Biosynthesis of secondary metabolites (map01110)

Comment:
* This enzyme participates in the synthesis of menaquinones [4], phylloquinone [3], as well as several plant pigments [1,2]. The enzyme from the cyanobacterium Synechocystis sp. PCC 6803 does not accept benzoyl-CoA or phenylacetyl-CoA as substrates [3].

Orthologs:
* 1,4-dihydroxy-2-naphthoyl-CoA hydrolase (menI, DHNAT, K19222): Arabidopsis DHNAT1, DHNAT2; E. coli menI
* 1,4-dihydroxy-2-naphthoyl-CoA hydrolase (K12073)

History:
* EC 3.1.2.28 created 2010

References:
* Muller W and Leistner E. 1,4-Naphthoquinone, an intermediate in juglone (5-hydroxy-1,4-naphthoquinone) biosynthesis. Phytochemistry 15:407-410 (1976)
* Eichinger D et al. Quantitative assessment of metabolic flux by 13C NMR analysis. Biosynthesis of anthraquinones in Rubia tinctorum. J Am Chem Soc 121:7469-7475 (1999)
* Widhalm JR et al. A dedicated thioesterase of the Hotdog-fold family is required for the biosynthesis of the naphthoquinone ring of vitamin K1. Proc Natl Acad Sci U S A 106:5599-603 (2009) PMID:19321747
* Chen M et al. Identification of a hotdog fold thioesterase involved in the biosynthesis of menaquinone in Escherichia coli. J Bacteriol 195:2768-75 (2013) PMID:23564174
